ModelSEED biochemistry: EC 4.1.99

53 reactions.

rxn04712 | R06903 | Fumarate + 2-Methylnaphthalene <=> Naphthyl-2-methyl-succinic acid | EC 4.1.99.-; dG'0 -10.3 +/- 0.5 kcal/mol (eQuilibrator); KEGG R06903
rxn06845 | rxn06845 | beta-Ketoisocaproate <=> Acetate + (R)-3-Methyl-2-oxobutanoate | EC 4.1.99.-; not balanced as written (CPDFORMERROR)
rxn15753 | R08586 | Futalosine => Chorismate | EC 4.1.99.-; KEGG R08586; not balanced as written (MI:C:9/H:9/N:4/O:1|CI:1)
rxn23528 | aldehyde decarbonylase | H2O + Long-Chain-Aldehydes <=> Formate + H+ + Alkanes | EC 4.1.99.-; MetaCyc RXN-13278; not balanced as written (MI:C:-11/H:-22)
rxn23538 | RXN-13281.c | Long-Chain-Aldehydes <=> CO + Alkanes | EC 4.1.99.-; MetaCyc RXN-13281; not balanced as written (MI:C:-11/H:-21|CI:1)
rxn23539 | RXN-13281.v | Long-Chain-Aldehydes <=> CO + Alkanes | EC 4.1.99.-; MetaCyc RXN-13281; not balanced as written (MI:C:-11/H:-21|CI:1); obsolete duplicate of rxn23538
rxn23544 | heptanal decarbonylase | H2O + Heptanal => Formate + H+ + Hexane | EC 4.1.99.-; dG'0 -10.2 +/- 0.5 kcal/mol (eQuilibrator); MetaCyc RXN-13286
rxn23545 | heptadecane decarbonylase | H2O + Octadecanal => Formate + H+ + Heptadecane | EC 4.1.99.-; dG'0 -10.2 +/- 0.5 kcal/mol (eQuilibrator); MetaCyc RXN-13287
rxn23546 | 15-tetracosanal carbonylase | NADPH + O2 + H+ + (15Z)-tetracos-15-enal => H2O + NADP + CO2 + (9Z)-tricos-9-ene | EC 4.1.99.-; MetaCyc RXN-13288
rxn23547 | 15-tetracosanal carbonylase | NADPH + O2 + H+ + (15Z)-tetracos-15-enal => H2O + NADP + CO2 + (9Z)-tricos-9-ene | EC 4.1.99.-; MetaCyc RXN-13288; obsolete duplicate of rxn23546
rxn32205 | - | Fumarate + 2-Methylnaphthalene <=> Naphthyl-2-methyl-succinic acid | EC 4.1.99.-; dG'0 -10.3 +/- 0.5 kcal/mol (eQuilibrator); KEGG R06903; obsolete duplicate of rxn04712
rxn42508 | unnamed reaction | Uridine + UDP-6-deoxy-5,6-ene-GalNAc <=> UDP-N-acetyl-tunicaminyl-uracil | EC 4.1.99.M2; dG'0 0.8 +/- 0.8 kcal/mol (eQuilibrator); MetaCyc RXN-18070
rxn00473 | L-tryptophan indole-lyase (deaminating; pyruvate-forming) | H2O + L-Tryptophan <=> NH3 + Pyruvate + indol | EC 4.1.99.1; dG'0 4.9 +/- 0.3 kcal/mol (openTECR); KEGG R00673; MetaCyc TRYPTOPHAN-RXN; BiGG TRPAS2; Rhea 19553, 19554, 19555, 19556; also called L-Tryotophan indole-lyase (deaminating); L-tryptophan indole-lyase (deaminating); L-tryptophan indole-lyase (deaminating, pyruvate-forming); L-tryptophan indole-lyase (deaminating
rxn00566 | L-Cysteine hydrogen-sulfide-lyase (deaminating; pyruvate-forming) | H2O + L-Cysteine <=> NH3 + Pyruvate + H+ + H2S | EC 4.1.99.1, 4.4.1.1, 4.4.1.28, 4.4.1.8; KEGG R00782; MetaCyc LCYSDESULF-RXN; BiGG CYSDS, TRPAS1; Rhea 24931, 24932, 24933, 24934; also called Cysteine Desulfhydrase; L-Cysteine L-homocysteine-lyase (deaminating); L-Cysteine hydrogen-sulfide-lyase (deaminating; pyruvate-forming)
rxn30000 | Cysteine Desulfhydrase | H2O + L-Cysteine <=> NH3 + Pyruvate + H+ + H2S | EC 4.1.99.1, 4.4.1.1, 4.4.1.28, 4.4.1.8; KEGG R00782; MetaCyc LCYSDESULF-RXN; BiGG CYSDS, TRPAS1; Rhea 24931, 24932, 24933, 24934; also called L-Cysteine L-homocysteine-lyase (deaminating); L-Cysteine hydrogen-sulfide-lyase (deaminating; pyruvate-forming); Tryptophanase (L-cysteine); obsolete duplicate of rxn00566, rxn33352, rxn34674
rxn30065 | Tryptophanase (L-tryptophan) | H2O + L-Tryptophan <=> NH3 + Pyruvate + indol | EC 4.1.99.1; dG'0 4.9 +/- 0.3 kcal/mol (openTECR); KEGG R00673; MetaCyc TRYPTOPHAN-RXN; BiGG TRPAS2; Rhea 19553, 19554, 19555, 19556; also called L-Tryotophan indole-lyase (deaminating); L-tryptophan indole-lyase (deaminating); L-tryptophan indole-lyase (deaminating, pyruvate-forming); L-tryptophan indole-lyase (deaminating; obsolete duplicate of rxn00473
rxn33352 | L-Cysteine hydrogen-sulfide-lyase (deaminating; pyruvate-forming) | H2O + L-Cysteine <=> NH3 + Pyruvate + H+ + H2S | EC 4.1.99.1, 4.4.1.1, 4.4.1.28, 4.4.1.8; KEGG R00782; MetaCyc LCYSDESULF-RXN; BiGG CYSDS, TRPAS1; Rhea 24931, 24932, 24933, 24934; also called Cysteine Desulfhydrase; L-Cysteine L-homocysteine-lyase (deaminating); L-Cysteine hydrogen-sulfide-lyase (deaminating; pyruvate-forming); obsolete duplicate of rxn00566, rxn30000, rxn34674
rxn34674 | cystathionine beta-lyase | NH3 + Pyruvate + H+ + H2S <=> H2O + L-Cysteine | EC 4.1.99.1, 4.4.1.1, 4.4.1.28, 4.4.1.8; KEGG R00782; MetaCyc LCYSDESULF-RXN; BiGG CYSDS, TRPAS1; Rhea 24931, 24932, 24933, 24934; also called Cysteine Desulfhydrase; L-Cysteine L-homocysteine-lyase (deaminating); L-Cysteine hydrogen-sulfide-lyase (deaminating; pyruvate-forming); obsolete duplicate of rxn00566, rxn30000, rxn33352
rxn00521 | L-tyrosine phenol-lyase (deaminating; pyruvate-forming) | H2O + L-Tyrosine => NH3 + Pyruvate + Phenol | EC 4.1.99.2; KEGG R00728; MetaCyc TYROSINE-PHENOL-LYASE-RXN; Rhea 21704, 21705, 21706, 21707; also called L-Tyrosine phenol-lyase (deaminating); L-tyrosine phenol-lyase (deaminating); L-tyrosine phenol-lyase (deaminating, pyruvate-forming); L-tyrosine phenol-lyase (deaminating
rxn00027 | Cyclobutadipyrimidine (in DNA) pyrimidine-lyase | Cyclobutadipyrimidine <=> 8 H+ + 2 Pyrimidine 5'-deoxynucleotide | EC 4.1.99.3; KEGG R00034; not balanced as written (CI:8)
rxn14210 | deoxyribocyclobutadithymine thymine-lyase | T-T dimer <=> Two thymine residues (in DNA) | EC 4.1.99.3; KEGG R08765
rxn19460 | photoreactivating enzyme | DNA-Cyclobuta-Dipyrimidines <=> DNA-Adjacent-Pyrimidines | EC 4.1.99.3; MetaCyc DEOXYRIBODIPYRIMIDINE-PHOTOLYASE-RXN; also called DNA cyclobutane dipyrimidine photolyase; DNA photolyase; DNA-photoreactivating enzyme; Deoxyribodipyrimidine photolyase; not balanced as written (MI:C:-2/H:-8/O:9/P:3|CI:-3)
rxn27784 | Photoreactivating enzyme | DNA-Cyclobuta-Dipyrimidines <=> DNA-Adjacent-Pyrimidines | EC 4.1.99.3; MetaCyc DEOXYRIBODIPYRIMIDINE-PHOTOLYASE-RXN; also called DNA cyclobutane dipyrimidine photolyase; DNA photolyase; DNA-photoreactivating enzyme; Deoxyribodipyrimidine photolyase; not balanced as written (MI:C:-2/H:-8/O:9/P:3|CI:-3); obsolete duplicate of rxn19460, rxn38071
rxn38071 | DEOXYRIBODIPYRIMIDINE-PHOTOLYASE-RXN.d | DNA-Cyclobuta-Dipyrimidines <=> DNA-Adjacent-Pyrimidines | EC 4.1.99.3; MetaCyc DEOXYRIBODIPYRIMIDINE-PHOTOLYASE-RXN; also called DNA cyclobutane dipyrimidine photolyase; DNA photolyase; DNA-photoreactivating enzyme; Deoxyribodipyrimidine photolyase; not balanced as written (MI:C:-2/H:-8/O:9/P:3|CI:-3); obsolete duplicate of rxn19460, rxn27784
rxn41843 | unnamed reaction | hn + a dimer of adjacent 2'-deoxycytidines in DNA <=> two adjacent 2'-deoxycytidines in DNA | EC 4.1.99.3; MetaCyc RXN-19242
rxn02647 | Octadecanal alkane-lyase | H+ + Octadecanal <=> CO + Heptadecane | EC 4.1.99.5; KEGG R03728; MetaCyc OCTADECANAL-DECARBONYLASE-RXN; also called aldehyde decarbonylase; decarbonylase; octadecanal decarbonylase
rxn16308 | aldehyde decarbonylase | Long-chain aldehyde <=> CO + RH | EC 4.1.99.5; KEGG R09466; not balanced as written (MI:C:-2/H:-4|CI:1)
rxn20889 | RXN-1025.c | Very-Long-Chain-Aldehydes <=> CO + Alkanes | EC 4.1.99.5; MetaCyc RXN-1025; not balanced as written (MI:C:-21/H:-41|CI:1)
rxn23516 | RXN-13262.c | 2 NADPH + O2 + H+ + Long-Chain-Aldehydes <=> H2O + 2 NADP + Formate + Alkanes | EC 4.1.99.5; MetaCyc RXN-13262; not balanced as written (MI:C:-11/H:-22)
rxn30742 | OCTADECANAL-DECARBONYLASE-RXN | H+ + Octadecanal <=> CO + Heptadecane | EC 4.1.99.5; KEGG R03728; MetaCyc OCTADECANAL-DECARBONYLASE-RXN; also called Octadecanal alkane-lyase; aldehyde decarbonylase; decarbonylase; octadecanal alkane-lyase; obsolete duplicate of rxn02647
rxn38242 | OCTADECANAL-DECARBONYLASE-RXN.r | H+ + Octadecanal + Reduced-ferredoxins <=> CO + Heptadecane + Oxidized-ferredoxins | EC 4.1.99.5; not balanced as written (CI:1)
rxn38287 | RXN-1025.r | Very-Long-Chain-Aldehydes <=> CO + Alkanes | EC 4.1.99.5; MetaCyc RXN-1025; not balanced as written (MI:C:-21/H:-41|CI:1); obsolete duplicate of rxn20889
rxn03877 | Benzylsuccinate fumarate-lyase | Fumarate + Toluol <=> Benzylsuccinate | EC 4.1.99.11; dG'0 -10.2 +/- 0.5 kcal/mol (eQuilibrator); KEGG R05598; MetaCyc RXN-863; also called benzylsuccinate fumarate-lyase (toluene-forming); benzylsuccinate synthase
rxn05040 | D-ribulose 5-phosphate formate-lyase (L-3,4-dihydroxybutan-2-one 4-phosphate-forming) | D-Ribulose5-phosphate => Formate + H+ + 3-4-dihydroxy-2-butanone4-phosphate | EC 4.1.99.12; dG'0 -18.8 +/- 0.6 kcal/mol (eQuilibrator); KEGG R07281; MetaCyc DIOHBUTANONEPSYN-RXN; BiGG DB4PS, U79; also called 3,4-Dihydroxy-2-butanone 4-phosphate synthase; 3,4-Dihydroxy-2-butanone-4-phosphate; 3,4-Dihydroxy-2-butanone-4-phosphate synthase; 3,4-dihydroxy-2-butanone-4-phosphate synthase
rxn32814 | DIOHBUTANONEPSYN-RXN.d | D-Ribulose5-phosphate => Formate + H+ + 3-4-dihydroxy-2-butanone4-phosphate | EC 4.1.99.12; dG'0 -18.8 +/- 0.6 kcal/mol (eQuilibrator); KEGG R07281; MetaCyc DIOHBUTANONEPSYN-RXN; BiGG DB4PS, U79; also called 3,4-Dihydroxy-2-butanone 4-phosphate synthase; 3,4-Dihydroxy-2-butanone-4-phosphate; 3,4-Dihydroxy-2-butanone-4-phosphate synthase; 3,4-dihydroxy-2-butanone-4-phosphate synthase; obsolete duplicate of rxn05040
rxn21110 | (6-4)DNA photolyase | (6-4) photoproduct (in DNA) <=> DNA-Adjacent-Pyrimidines | EC 4.1.99.13; MetaCyc RXN-10771; also called (6-4) PHR; (6-4) photoproduct pyrimidine-lyase; At64PHR; DNA photolyase
rxn41033 | unnamed reaction | hn + (6-4) photoproduct (in DNA) <=> DNA-Adjacent-Pyrimidines | EC 4.1.99.13; MetaCyc RXN-10771
rxn21352 | SPL | (5R)-5,6-dihydro-5-(thymidin-7-yl)thymidine (in DNA) <=> thymidylyl-(3'-5')-thymidylate (in DNA) | EC 4.1.99.14; MetaCyc RXN-11051; also called SAM; SP lyase; SplB; SplG
rxn16329 | germacradienol geosmin-lyase (acetone forming) | Acetone + Geosmin => H2O + Germacradienol | EC 4.1.99.16; KEGG R09487; MetaCyc RXN-12237; Rhea 30371, 30372, 30373, 30374; also called geosmin synthase
rxn25599 | germacradienol lyase | Germacradienol <=> Acetone + (1S,4aS,8aS)-1,4a-dimethyl-1,2,3,4,4a,5,6,8a-octahydronaphthalene | EC 4.1.99.16; MetaCyc RXN-9475; Rhea 30459, 30460, 30461, 30462
rxn25600 | geosmin synthase | Geosmin => H2O + (1S,4aS,8aS)-1,4a-dimethyl-1,2,3,4,4a,5,6,8a-octahydronaphthalene | EC 4.1.99.16; MetaCyc RXN-9476; Rhea 30455, 30456, 30457, 30458
rxn20643 | thiC (gene name) | S-Adenosyl-L-methionine + AIR => Formate + L-Methionine + 2 H+ + CO + 4-Amino-5-phosphomethyl-2-methylpyrimidine + 5'-Deoxyadenosine | EC 4.1.99.17; KEGG R03472; MetaCyc PYRIMSYN1-RXN; Rhea 24840, 24841, 24842, 24843; also called 5-amino-1-(5-phospho-D-ribosyl)imidazole formate-lyase (decarboxylating, 4-amino-2-methyl-5-phosphomethylpyrimidine-forming); phosphomethylpyrimidine synthase
rxn20644 | thiC (gene name) | S-Adenosyl-L-methionine + AIR => Formate + L-Methionine + 2 H+ + CO + 4-Amino-5-phosphomethyl-2-methylpyrimidine + 5'-Deoxyadenosine | EC 4.1.99.17; KEGG R03472; MetaCyc PYRIMSYN1-RXN; Rhea 24840, 24841, 24842, 24843; also called 5-amino-1-(5-phospho-D-ribosyl)imidazole formate-lyase (decarboxylating, 4-amino-2-methyl-5-phosphomethylpyrimidine-forming); phosphomethylpyrimidine synthase; obsolete duplicate of rxn20643
rxn16231 | GTP 8,9-lyase (cyclic pyranopterin monophosphate-forming) | H2O + GTP <=> PPi + Precursor Z | EC 4.1.99.18; KEGG R09394; MetaCyc RXN-8340; also called MOCS1A; MoaA; MoaC; cyclic pyranopterin monophosphate synthase
rxn24829 | molybdenum cofactor biosynthesis protein 1 | H2O + GTP <=> PPi + Precursor Z | EC 4.1.99.18; KEGG R09394; MetaCyc RXN-8340; also called GTP 8,9-lyase (cyclic pyranopterin monophosphate-forming); MOCS1A; MoaA; MoaC; obsolete duplicate of rxn16231
rxn21631 | 2-iminoacetate synthase | S-Adenosyl-L-methionine + L-Tyrosine + Donor-H2 <=> L-Methionine + 2 H+ + p-Cresol + 5'-Deoxyadenosine + Iminoglycine + Acceptor | EC 4.1.99.19; MetaCyc RXN-11319; also called L-tyrosine 4-methylphenol-lyase (2-iminoacetate-forming); thiH (gene name); not balanced as written (CPDFORMERROR)
rxn42709 | unnamed reaction | NADPH + S-Adenosyl-L-methionine + L-Tyrosine => NADP + L-Methionine + p-Cresol + 5'-Deoxyadenosine + Iminoglycine | EC 4.1.99.19; MetaCyc RXN-11319; Rhea 26361, 26362, 26363, 26364
rxn40262 | 2-amino-4,5-dihydroxy-6-oxo-7-(phosphonooxy)heptanoate hydro-lyase (cyclizing, 3-amino-4-hydroxybenzoate-forming) | 2-Amino-4,5-dihydroxy-6-oxo-7-(phosphonooxy)heptanoate => 2 H2O + Phosphate + H+ + 3,4-AHBA | EC 4.1.99.20; KEGG R10469
rxn47821 | unnamed reaction | 2-amino-4,5-dihydroxy-6-one-heptanoate 7-phosphate => 2 H2O + Phosphate + H+ + 3,4-AHBA | EC 4.1.99.20; MetaCyc RXN-13866; Rhea 26317, 26318, 26319, 26320
rxn45425 | unnamed reaction | S-Adenosyl-L-methionine + GTP + Donor-H2 <=> L-Methionine + H+ + 5'-Deoxyadenosine + Acceptor + (8S)-3',8-cyclo-7,8-dihydroguanosine 5'-triphosphate | EC 4.1.99.22; MetaCyc RXN-8340; not balanced as written (CPDFORMERROR)
rxn41668 | unnamed reaction | S-Adenosyl-L-methionine + AIR + Donor-H2 <=> Phosphate + NH3 + Formate + L-Methionine + 2 H+ + 5'-Deoxyadenosine + Acceptor + 1H-benzimidazol-5-ol | EC 4.1.99.23; MetaCyc RXN-17122; not balanced as written (CPDFORMERROR)
rxn42764 | unnamed reaction | L-Tyrosine + D-Ribulose5-phosphate => H2O + Phosphate + Formaldehyde + H+ + Acetol + (2S)-3-(4-hydroxyphenyl)-2-isocyanopropanoate | EC 4.1.99.24; MetaCyc RXN-19261; Rhea 45732, 45733, 45734, 45735
rxn42838 | unnamed reaction | L-Tryptophan + D-Ribulose5-phosphate => H2O + Phosphate + Formaldehyde + H+ + Acetol + (2S)-3-(1H-indol-3-yl)-2-isocyanopropanoate | EC 4.1.99.25; MetaCyc RXN-19264; Rhea 56696, 56697, 56698, 56699